L-fucose degradation in Salmonella newport (strain SL254)

Class: Carbohydrate degradation

Sub-pathway: L-lactaldehyde and glycerone phosphate from L-fucose
Step 1 of 3: L-fucose isomerase, gene fucI (SNSL254_A3201), UniProt B4T4X1, EC 5.3.1.25
  L-fucose = L-fuculose [RHEA:17233]
  Cofactors: Mn(2+)
  Location: Cytoplasm
  Function: Converts the aldose L-fucose into the corresponding ketose L-fuculose.
  Evidence for the pathway: by sequence model
